Compound: 1,2-Bis(3,4-dimethoxyphenyl)propane-1,3-diol
KEGG compound C04597
Also called: 1,2-Bis(3,4-dimethoxyphenyl)-1,3-propanediol

## Properties
Formula: C19H24O6
Exact mass: 348.1573
Mol weight: 348.39

## Reactions
1,2-Bis(3,4-dimethoxyphenyl)propane-1,3-diol + Hydrogen peroxide <=> Veratraldehyde + 1-(3,4-Dimethoxyphenyl)ethane-1,2-diol + H2O (R04461, EC 1.11.1.14)

## Cross-references
PubChem: 7194
ChEBI: 27670
J-GLOBAL: J1.902.178E
